Phenobarbital
Oryctolagus cuniculus, Comparative Toxicogenomics Database, MeSH D010634

Phenobarbital results in decreased activity of protein:
- DHRS11 (PMID 30926317)

Interactions in context:
- Phenobarbital inhibits the reaction [DHRS11 protein results in increased reduction of Acetohexamide] (PMID 30926317)
